collagen type XXII alpha
KEGG ortholog K16630
Symbol: COL22A

[Pathways]
* Protein digestion and absorption (map04974)

[Genes in model organisms]
* Homo sapiens (human): COL22A1
* Mus musculus (house mouse): Col22a1
* Rattus norvegicus (rat): Col22a1
* Danio rerio (zebrafish): col22a1

[Cross-references]
* GO: 0030020

[References]
* Koch M et al. A novel marker of tissue junctions, collagen XXII. J Biol Chem 279:22514-21 (2004) doi:10.1074/jbc.M400536200
* Gordon MK and Hahn RA. Collagens. Cell Tissue Res 339:247-57 (2010) doi:10.1007/s00441-009-0844-4
